EIF2AK3 (Homo sapiens): relations recorded in PhosphoSitePlus

EIF2AK3 changes the state of EIF2S1 [PMID 3352609, 7622470, 7641700, 9930704, 10026192, 11432733 and 95 more].
EIF2AK3 controls phosphorylation of EIF2S1 [PMID 3352609, 7622470, 7641700, 9930704, 10026192, 11432733 and 91 more]; FBP1 [PMID 36266488, 37970353].
EIF2AK3 has its phosphorylation controlled by JAK1 [PMID 25113558]; PRKAA1 [PMID 18691976, 20068231, 21406692, 21712546, 21983960, 22424773 and 11 more].